MNXR115096: alternansucrase

Reaction: sucrose (MNXM1104180) + alpha-maltotetraose (MNXM1104617) = D-fructose (MNXM1363862) + an alternan (MNXM15973)
Not balanced or not checked.
Compounds:
- sucrose (MNXM1104180; chebi:17992), C12H22O11, charge 0, SMILES OC[C@H]1O[C@@](CO)(O[C@H]2O[C@H](CO)[C@@H](O)[C@H](O)[C@H]2O)[C@@H](O)[C@@H]1O
- alpha-maltotetraose (MNXM1104617; chebi:61988), C24H42O21, charge 0, SMILES OC[C@H]1O[C@H](O[C@H]2[C@H](O)[C@@H](O)[C@@H](O[C@H]3[C@H](O)[C@@H](O)[C@@H](O[C@H]4[C@H](O)[C@@H](O)[C@@H](O)O[C@@H]4CO)O[C@@H]3CO)O[C@@H]2CO)[C@H](O)[C@@H](O)[C@@H]1O
- D-fructose (MNXM1363862; chebi:37721), C6H12O6, charge 0, SMILES OC[C@H]1OC(O)(CO)[C@@H](O)[C@@H]1O
- an alternan (MNXM15973; metacycM:Alternans), C24H40O21*2, charge 0, SMILES [*]O[C@H]1O[C@H](CO[C@H]2O[C@H](CO)[C@@H](O)[C@H](O[C@H]3O[C@H](CO[C@H]4O[C@H](CO)[C@@H](O)[C@H](O[*])[C@H]4O)[C@@H](O)[C@H](O)[C@H]3O)[C@H]2O)[C@@H](O)[C@H](O)[C@H]1O
EC numbers: 2.4.1.140 (alternansucrase)

The same reaction in each source database:
- MetaCyc 2.4.1.140-RXN: sucrose + an alpha-D-glucan => D-fructofuranose + an alternan
